A drug

Properties:
Formula: C21H29NO2
Exact mass: 327.2198
Mol weight: 327.46

Efficacy:
Analgesic, Antitussive, Opioid receptor agonist/antagonist

Targets:
OPRK1
OPRM1

Pathways of the targets:
Neuroactive ligand-receptor interaction (hsa04080)

Interactions:
Drug interaction

Class:
Neuropsychiatric agent
DG01564  Opioid receptor agonist
Analgesic
DG01984  Opioid analgesics

This drug is Butorphanol (USAN/INN).
KEGG drug D03197

Classification:
Anatomical Therapeutic Chemical (ATC) classification > N NERVOUS SYSTEM > N02 ANALGESICS > N02A OPIOIDS > N02AF Morphinan derivatives > N02AF01 Butorphanol
Drug groups > Neuropsychiatric agent > DG01564  Opioid receptor agonist > DG00821  Butorphanol
Drug groups > Analgesic > DG01984  Opioid analgesics > DG00821  Butorphanol
Target-based classification of drugs > G Protein-coupled receptors > Rhodopsin family > Opioid > OPRM1
Target-based classification of drugs > G Protein-coupled receptors > Rhodopsin family > Opioid > OPRK1

Comment:
Opioid alkaloid, morphinan
Same as: C06863
ATC code: N02AF01
Chemical structure group: DG00821
Product (DG00821): D00837<US>

Cross-references:
CAS: 42408-82-2
PubChem: 17397351
LigandBox: D03197
NIKKAJI: J16.487I
